CLCN3 (Cl-/H+ antiporter 3)
Homo sapiens, PhosphoSitePlus regulatory sites

Protein type: Channel, chloride; Membrane protein, integral; Membrane protein, multi-pass; Transporter; Transporter, ion channel; Vesicle
UniProt: P51790

Modified sites with a known effect (1):
- S109 phosphorylation: ERHRRINsKKKESAW | function: activity, induced; activity, inhibited | process: neural plasticity | PMID 14754994; 23165767
